Pathway: 7,8-dihydroneopterin triphosphate biosynthesis
Organism: Brucella abortus biovar 1 (strain 9-941)

Class: Cofactor biosynthesis

Sub-pathway: 7,8-dihydroneopterin triphosphate from GTP
Step 1 of 1: GTP cyclohydrolase 1, gene folE (BruAb1_1080), UniProt Q57D61, EC 3.5.4.16
  GTP + H2O = 7,8-dihydroneopterin 3'-triphosphate + formate + H(+) [RHEA:17473]
  Evidence for the pathway: by sequence model
